Reaction: dTDP-D-glucose <-> H2O + 4,6-Dideoxy-4-oxo-dTDP-D-glucose (SABIO-RK)
Pathways: Acarbose and validamycin biosynthesis; Biosynthesis of nucleotide sugars; Biosynthesis of secondary metabolites; Biosynthesis of vancomycin group antibiotics; Metabolic pathways; O-Antigen nucleotide sugar biosynthesis; Polyketide sugar unit biosynthesis; Streptomycin biosynthesis
KEGG Reaction: R06513